Pathway: (R)-pantothenate biosynthesis
Organism: Acinetobacter baumannii (strain SDF)

Class: Cofactor biosynthesis

Sub-pathway: (R)-pantoate from 3-methyl-2-oxobutanoate
Step 1 of 2: 3-methyl-2-oxobutanoate hydroxymethyltransferase, gene panB (ABSDF2933), UniProt B0VKK4, EC 2.1.2.11
  (6R)-5,10-methylene-5,6,7,8-tetrahydrofolate + 3-methyl-2-oxobutanoate + H2O = 2-dehydropantoate + (6S)-5,6,7,8-tetrahydrofolate [RHEA:11824]
  Cofactors: Mg(2+)
  Location: Cytoplasm
  Evidence for the pathway: by sequence model

Sub-pathway: beta-alanine from L-aspartate
Step 1 of 1: Aspartate 1-decarboxylase, gene panD (ABSDF2630), UniProt B0VTX3, EC 4.1.1.11
  L-aspartate + H(+) = beta-alanine + CO2 [RHEA:19497]
  Cofactors: pyruvate
  Location: Cytoplasm
  Function: Catalyzes the pyruvoyl-dependent decarboxylation of aspartate to produce beta-alanine.
  Evidence for the pathway: by sequence model

Sub-pathway: (R)-pantothenate from (R)-pantoate and beta-alanine
Step 1 of 1: Pantothenate synthetase, gene panC (ABSDF2932), UniProt B0VKK3, EC 6.3.2.1
  (R)-pantoate + beta-alanine + ATP = (R)-pantothenate + AMP + diphosphate + H(+) [RHEA:10912]
  Location: Cytoplasm
  Function: Catalyzes the condensation of pantoate with beta-alanine in an ATP-dependent reaction via a pantoyl-adenylate intermediate.
  Evidence for the pathway: by sequence model
